Pathway figure: Islet GPCRs and their downstream signaling pathways
Paper: Lipid receptors and islet function: therapeutic implications?. M.A. Kebede, et al. Diabetes Obes Metab. ;11(Suppl 4):10-20. PMC2889915, Figure 5

Caption: Potential islet GPCRs and their downstream signaling pathways. Both GPR40 and GPR120 are activated by long-chain FAs (LC-FA) and couple to Gαq/11. GPR41 and GPR43 are activated by short-chain FAs (SC-FA). GPR41 couples to Gαi, whereas GPR43 couples to both Gαq/11 and Gαi. GPR119 is activated by the long-chain FA derivatives oleoylethanolamide (OEA) and lysophophatidylcholine (LPC) and couples to Gαs. Activation of the Gαq/11pathway leads to stimulation of phospholipase C, generation of inositol-3-phosphate (IP3) and diacylglycerol (DAG), and mobilization of Ca++ from endoplasmic reticulum stores. This will contribute to the release of insulin granules either directly or partly through subsequent activation of protein kinase c (PKC). Activation of Gs stimulates adenylate cyclase (AC) and increases cAMP levels leading to an increase in insulin secretion. On the other hand, activation of Gαi proteins causes inhibition of AC and a decrease in cAMP levels.
